9beta-Pimara-7,15-dien-19-al (cpd21381) in ModelSEED biochemistry

formula C20H30O, charge 0, mass 286.0; SMILES C=C[C@]1(C)CC[C@@H]2C(=CC[C@@H]3[C@]2(C)CCC[C@]3(C)C=O)C1; InChIKey NLLZQKHFTCHPED-USYVTKNRSA-N

Synonyms: (-)-9beta-pimara-7,15-dien-19-al; (1S,4aR,4bR,7R,10aR)-7-ethenyl-1,4a,7-trimethyl-1,2,3,4,4a,4b,5,6,7,8,10,10a-dodecahydrophenanthrene-1-carbaldehyde; (9beta)-pimara-7,15-dien-19-al; syn-pimara-7,15-dien-19-al

KEGG C20148; MetaCyc CPD-13922; ChEBI 63658

Formed in:
- NADPH + O2 + H+ + 9beta-Pimara-7,15-dien-19-ol => 2 H2O + NADP + 9beta-Pimara-7,15-dien-19-al (rxn16704, EC 1.14.13.144)
- O2 + Reduced flavin + 9beta-Pimara-7,15-dien-19-ol <=> 2 H2O + H+ + Flavin + 9beta-Pimara-7,15-dien-19-al (rxn45302)
- O2 + 9beta-Pimara-7,15-dien-19-ol + reduced [NADPH--hemoprotein reductase] <=> 2 H2O + H+ + 9beta-Pimara-7,15-dien-19-al + oxidized [NADPH--hemoprotein reductase] (rxn50042)
Consumed in:
- NADPH + O2 + 9beta-Pimara-7,15-dien-19-al => H2O + NADP + 9beta-Pimara-7,15-dien-19-oate (rxn16705, EC 1.14.13.144)
- O2 + Reduced flavin + 9beta-Pimara-7,15-dien-19-al <=> H2O + 2 H+ + Flavin + 9beta-Pimara-7,15-dien-19-oate (rxn48026)
- O2 + 9beta-Pimara-7,15-dien-19-al + reduced [NADPH--hemoprotein reductase] <=> H2O + 2 H+ + 9beta-Pimara-7,15-dien-19-oate + oxidized [NADPH--hemoprotein reductase] (rxn50043)